# Lysine regulon

Organism: Shewanella piezotolerans WP3
Source: RegPrecise 3
Regulator type: RNA regulatory element
Size: 3 genes in 2 operons
Method: comparative genomics reconstruction; positions are relative to the first gene's start codon

Regulated operons:
Operon lysW
  Element: CCTTAGAAGTAGAGG... at -302 (score 101)
  lysW (swp_3470): Predicted lysine transporter, NhaC family
Operon lysC-dapA
  Element: TGAGTACAGAAGAGG... at -316 (score 81.6)
  lysC (swp_4345): Aspartokinase (EC 2.7.2.4)
  dapA (swp_4344): Dihydrodipicolinate synthase (EC 4.2.1.52)

Biological process: Lysine biosynthesis
Effector: Lysine
Regulator family: RF00168
Regulog: Lysine - Shewanellaceae
